CTP biosynthesis via de novo pathway in Methanococcus maripaludis (strain C5 / ATCC BAA-1333)

Class: Pyrimidine metabolism

Sub-pathway: UDP from UMP (UMPK route)
Step 1 of 1: Uridylate kinase, gene pyrH (MmarC5_1253), UniProt A4FZB7, EC 2.7.4.22
  UMP + ATP = UDP + ADP [RHEA:24400]
  Regulation: Inhibited by UTP.
  Location: Cytoplasm
  Evidence for the pathway: by sequence model
